ModelSEED biochemistry: reactions without an EC number (Primary Database) (part 1 of 108)

21104 reactions.

O2 + 2 D-Urobilinogen => 2 H2O + 2 D-Urobilin
  D-urobilinogen:oxygen oxidoreductase, rxn00051; KEGG R00070; MetaCyc RXN-16676
HCN => CO2 + NH3
  R00152, rxn00115; KEGG R00152; not balanced as written (MI:H:-3/O:-2|CI:-1)
H2O + 4-Oxoglutaramate => NH3 + 2-Oxoglutarate
  R00270, rxn00201; KEGG R00270; MetaCyc RXN-7594; also called Hydrolysis (non-enzymatic)
UDP-N-acetylglucosamine <=> Glycoprotein
  rxn00296, rxn00296; KEGG R00419; not balanced as written (MI:C:11/H:22/N:2/O:1/P:-2|CI:2)
S-Adenosyl-L-methionine + L-Tryptophan <=> S-Adenosyl-homocysteine + H+ + Abrine
  S-Adenosyl-L-methionine:L-tryptophan N-methyltransferase, rxn00482; KEGG R00683
H2S2O3 => S + Sulfite
  R00864, rxn00625; KEGG R00864; also called Thiosulfate formation, spontaneous
beta-Alanine => Quinolinate
  R00915, rxn00664; KEGG R00915; not balanced as written (MI:C:4/H:-4/O:2|CI:-2)
beta-Alanine <=> beta-Nitropropanoate
  R00916, rxn00665; KEGG R00916; not balanced as written (MI:H:-3/O:2|CI:-1)
Anthranilate => 2-Formaminobenzoylacetate
  R00991, rxn00732; KEGG R00991; not balanced as written (MI:C:3/H:2/O:2)
CMP-N-acetylneuraminate <=> Glycoprotein
  rxn00828, rxn00828; KEGG R01118; not balanced as written (MI:C:8/H:18/N:1/O:2/P:-1|CI:2)
2 H2O + NAD + 4-Coumarate => NADH + Acetate + 2 H+ + 4-Hydroxybenzoate
  R01308, rxn00970; dG'0 -8.8 +/- 0.5 kcal/mol (eQuilibrator); KEGG R01308
H+ + Dihydroxyfumarate => CO2 + Hydroxypyruvate
  R01390, rxn01012; KEGG R01390
2 H2O + NAD + (E)-Cinnamate => NADH + Acetate + 2 H+ + Benzoate
  R01426, rxn01039; KEGG R01426; MetaCyc RXN-9336
Benzoate => 3-Hydroxybenzoate
  R01427, rxn01040; KEGG R01427; not balanced as written (MI:O:1)
L-Valine => 3-Oxo-2-methylpropanoate
  R01438, rxn01047; dG'0 -25.6 +/- 1.0 kcal/mol (Group contribution); KEGG R01438; not balanced as written (MI:C:-1/H:-6/N:-1/O:1|CI:-1)
UDP-N-acetyl-D-galactosamine <=> Glycoprotein
  rxn01120, rxn01120; KEGG R01536; not balanced as written (MI:C:11/H:22/N:2/O:1/P:-2|CI:2)
3 Malonyl-CoA + 4-Coumaroyl-CoA => 4 CoA + 3 CO2 + Apigenin
  NARINGENIN-CHALCONE-SYNTHASE-RXN, rxn01178; MetaCyc NARINGENIN-CHALCONE-SYNTHASE-RXN; not balanced as written (CI:2)
Protocatechuate => Gallate
  R01637, rxn01198; KEGG R01637; not balanced as written (MI:O:1)
NH3 + HCN + 4-Oxobutanoate => H2O + H+ + 4-Amino-4-cyanobutanoic acid
  R01650, rxn01206; KEGG R01650
H+ + 2-isopropyl-3-oxosuccinate => CO2 + 4MOP
  R01652, rxn01208; dG'0 -3.1 +/- 1.3 kcal/mol (Group contribution); KEGG R01652; MetaCyc RXN-7800; BiGG OMCDC, OMCDCm; Rhea 25078, 25079, 25080, 25081; also called 2-Oxo-4-methyl-3-carboxypentanoate decarboxylation; 2-oxo-4-methyl-3-carboxypentanoate decarboxylation
Niacin => 2-Methyleneglutarate
  R01725, rxn01266; KEGG R01725; not balanced as written (MI:H:2/N:-1/O:2|CI:-1)
Dimethylbenzimidazole => Riboflavin
  R01734, rxn01272; KEGG R01734; also called Nicotinate-nucleotide:dimethylbenzimidazole; phospho-D-ribosyltransferase; not balanced as written (MI:C:8/H:10/N:2/O:6)
Pyridoxol => 4-Hydroxy-L-threonine + 1-Deoxy-D-xylulose
  R01913, rxn01400; KEGG R01913; not balanced as written (MI:C:1/H:8/O:5)
Glycoprotein <=> CMP-NeuNGc
  rxn01433, rxn01433; KEGG R01953; not balanced as written (MI:C:-8/H:-18/N:-1/O:-1/P:1|CI:-2)
H2O + D-Galacturonolactone => H+ + D-Galacturonate
  R01984, rxn01458; dG'0 -7.4 +/- 0.7 kcal/mol (eQuilibrator); KEGG R01984
Squalene 2,3-oxide => Sterol
  R02116, rxn01526; KEGG R02116; not balanced as written (MI:C:13/H:22)
Retinal <=> Metarhodopsin
  R02127, rxn01533; KEGG R02127; not balanced as written (MI:O:-1/R:1)
Retinal => 2 H+ + Retinene 2
  R02129, rxn01535; KEGG R02129; not balanced as written (CI:2)
Farnesyldiphosphate => PPi + (-)-ABA
  rxn01659, rxn01659; KEGG R02309; not balanced as written (MI:H:-5/O:4|CI:-1)
NADH + H+ + L-Cysteate => H2O + NAD + 3-Sulfinoalanine
  R02434, rxn01758; KEGG R02434; MetaCyc RXN-18356
Adenosine 3-5-bisphosphate + L-Cysteate => 3-phosphoadenylylsulfate + H+ + Dehydroalanine
  3'-phosphoadenylyl sulfate:2-aminoacrylate C-sulfotransferase, rxn01759; KEGG R08699; also called 3'-Phosphoadenylylsulfate:2-Aminoacrylate sulfotransferase; not balanced as written (CI:-2)
L-Rhamnose <=> L-Rhamnofuranose
  R02438, rxn01762; dG'0 0.9 +/- 0.3 kcal/mol (eQuilibrator); KEGG R02438; MetaCyc RXN-12149; also called L-rhamnose pyranase
Dinoprostone => H2O + PGA2
  R02583, rxn01882; KEGG R02583; MetaCyc RXN-22183; Rhea 50536, 50537, 50538, 50539
H+ + 2-Dehydro-D-gluconate <=> H2O + 2-Dehydro-D-glucono-1,5-lactone
  R02659, rxn01922; KEGG R02659
4-Methylene-L-glutamate => 4-Methylene-2-oxoglutarate
  R02713, rxn01958; KEGG R02713; not balanced as written (MI:H:-4/N:-1/O:1|CI:-1)
O2 + D-Arabinono-1,4-lactone => H2O2 + H+ + D-erythro-Ascorbate
  D-arabinono-1,4-lactone oxidase, rxn01960; BiGG ARAB14LO; Rhea 23756, 23757, 23758, 23759
4-Methyl-5--2-hydroxyethyl-thiazole => Pyruvate + Glyceraldehyde3-phosphate
  R02721, rxn01963; KEGG R02721; not balanced as written (MI:H:1/N:1/O:-8/P:-1/S:1|CI:3)
H+ + 3-Carboxy-2-hydroxymuconate semialdehyde => CO2 + 2-Hydroxymuconic semialdehyde
  R02763, rxn01994; KEGG R02763; MetaCyc RXN-15423; also called 2-hydroxy-3-carboxy-muconic semialdehyde decarboxylase
Cholate => H2O + 3alpha,12alpha-Dihydroxy-5beta-chol-6-enoate
  R02798, rxn02016; KEGG R02798
Prostaglandin D2 => H2O + PGJ2
  R02801, rxn02019; KEGG R02801; MetaCyc RXN-23405; Rhea 50556, 50557, 50558, 50559
Cysteine => L-Serine
  R02818, rxn02027; KEGG R02818; not balanced as written (MI:O:-1/S:1)
L-Arginine + D-Serine => Ornithine + D-Lombricine
  R02854, rxn02047; KEGG R02854; not balanced as written (MI:C:2/H:6/N:1/O:3/P:1)
H+ + Niacin + 1-Methylpyrrolinium => CO2 + Nicotine
  R02861, rxn02053; KEGG R02861
3 H+ + Linatine => L-Glutamine + D-Proline
  R02895, rxn02072; KEGG R02895; not balanced as written (CI:2)
NAD + GSH + D-Lactaldehyde <=> NADH + H+ + (R)-S-Lactoylglutathione
  (R)-Lactaldehyde:NAD+ oxidoreductase (glutathione-formylating), rxn02211; dG'0 0.4 +/- 0.5 kcal/mol (eQuilibrator); KEGG R03082
O2 + H+ + Indoleacetate => CO2 + 3-Methyldioxyindole
  R03092, rxn02218; KEGG R03092
Dihydroxyfumarate <=> Oxaloglycolate
  R03128, rxn02243; KEGG R03128
4-Hydroxybutanoate => 3-Butenoyl-CoA
  R03141, rxn02252; KEGG R03141; not balanced as written (MI:C:21/H:29/N:7/O:14/P:3/S:1|CI:-3)
Hydroxymethylbilane <=> H2O + UroporphyrinogenI
  R03166, rxn02265; KEGG R03166; MetaCyc RXN-14396; also called uroporphyrinogen I synthase
H2O + O2 + 2,5-Dihydroxypyridine => Formate + 2 H+ + Maleamate
  2,5-Dihydroxypyridine:oxygen 5,6-oxidoreductase, rxn02293; KEGG R03204
2-Oxo-5-aminovalerate => H2O + H+ + 1-Pyrroline-2-carboxylate
  R03249, rxn02326; KEGG R03249; MetaCyc RXN-6861
H2O + 2-Oxo-5-guanidinopentanoate => Urea + 2-Oxo-5-aminovalerate
  R03250, rxn02327; KEGG R03250; MetaCyc RXN-7565
L-Glutamate5-semialdehyde <=> H2O + H+ + 1-Pyrroline-5-carboxylate
  R03314, rxn02374; KEGG R03314; MetaCyc SPONTPRO-RXN; BiGG G5SADr, G5SADrm, G5SADs, G5SADsi; Rhea 28234, 28235, 28236, 28237; also called L-glutamate 5-semialdehyde dehydratase (spontaneous); L-glutamate 5-semialdehyde dehydratase, reversible; L-glutamate5-semialdehydedehydratase-reversible; l-glutamate 5-semialdehyde dehydratase
H2O + L-methylmalonyl-CoA => CoA + H+ + Methylmalonate
  R03383, rxn02425; KEGG R03383
4-(2-Aminophenyl)-2,4-dioxobutanoate => H2O + Kynurenate
  R03445, rxn02467; KEGG R03445; MetaCyc RXN-10720; Rhea 42452, 42453, 42454, 42455
Toxopyrimidine => AIR
  R03472, rxn02485; KEGG R03472; not balanced as written (MI:C:2/H:4/O:6/P:1|CI:-1)
6-Keto-PGF1a => H2O + PGI2
  R03521, rxn02514; KEGG R03521; MetaCyc RXN-23398
Methanol + Gallate => H2O + 3-O-Methylgallate
  R03551, rxn02534; KEGG R03551
H2O + Daturine => H+ + Tropine + Tropate
  R03564, rxn02543; dG'0 -7.2 +/- 0.6 kcal/mol (eQuilibrator); KEGG R03564
H+ + Scopoletin => Ferulate
  R03580, rxn02556; KEGG R03580; not balanced as written (CI:2)
Selenium <=> Selenite
  R03602, rxn02572; KEGG R03602; not balanced as written (MI:O:3|CI:-2)
Selenium <=> Selenate
  R03603, rxn02573; KEGG R03603; not balanced as written (MI:O:4|CI:-2)
Cadaverine => Piperideine
  R03666, rxn02605; KEGG R03666; not balanced as written (MI:H:-6/N:-1|CI:-1)
L-Dopa + L-Dopachrome <=> Dopaquinone + Leucodopachrome
  R03672, rxn02609; KEGG R03672; MetaCyc RXN-11369
H+ + L-Dopachrome => CO2 + DHI
  R03674, rxn02611; KEGG R03674; MetaCyc RXN-11403; also called L-Dopachrome:oxygen oxidoreductase
Vitamin D2 => Ergosterol
  rxn02613, rxn02613; Rhea 33827, 33828, 33829, 33830
H2O + Mesaconate <=> L-threo-3-Methylmalate
  R03694, rxn02623; dG'0 0.8 +/- 0.8 kcal/mol (eQuilibrator); KEGG R03694
H2O + Mesaconyl-CoA => CoA + H+ + Mesaconate
  R03695, rxn02624; KEGG R03695
Trichodiene => Nivalenol
  R03740, rxn02657; KEGG R03740; not balanced as written (MI:H:-4/O:7)
H+ + L-2-Amino-acetoacetate => CO2 + Aminoacetone
  R03758, rxn02666; dG'0 -3.1 +/- 0.9 kcal/mol (Group contribution); KEGG R03758; MetaCyc THREOSPON-RXN; BiGG AOBUTDs; Rhea 25653, 25654, 25655, 25656; also called L-2-amino-3-oxobutanoate decarboxylation (spontaneous)
Aristolochene => PR Toxin
  R03798, rxn02692; KEGG R03798; not balanced as written (MI:C:2/H:-4/O:6)
11-cis-Retinal <=> Iodopsin
  R03836, rxn02714; KEGG R03836; not balanced as written (MI:O:-1/R:1)
NAD + Leukotriene B4 <=> NADH + H+ + 12-Keto-LTB4
  R03863, rxn02724; dG'0 6.4 +/- 0.3 kcal/mol (eQuilibrator); KEGG R03863
NADP + Leukotriene B4 <=> NADPH + H+ + 12-Keto-LTB4
  R03864, rxn02725; dG'0 6.4 +/- 0.3 kcal/mol (eQuilibrator); KEGG R03864; Rhea 50608, 50609, 50610, 50611
3-Oxo-2-methylpropanoate => Methylmalonate
  R03872, rxn02731; dG'0 -52.7 +/- 0.8 kcal/mol (Group contribution); KEGG R03872; not balanced as written (MI:H:1/O:-1|CI:1)
H2O + Thromboxane A2 <=> Thromboxane B2
  R03878, rxn02734; KEGG R03878
Maleylacetate <=> 3-Hydroxy-cis,cis-muconate
  R03892, rxn02746; dG'0 3.9 +/- 0.2 kcal/mol (eQuilibrator); KEGG R03892; MetaCyc RXN-9922
H2O + Citraconate <=> D-threo-3-Methylmalate
  R03897, rxn02750; dG'0 -0.2 +/- 0.7 kcal/mol (eQuilibrator); KEGG R03897
H2O + Citraconate <=> D-erythro-3-Methylmalate
  R03898, rxn02751; dG'0 -0.2 +/- 0.7 kcal/mol (eQuilibrator); KEGG R03898; Rhea 42424, 42425, 42426, 42427; also called 2-methylmaleate hydratase; D-erythro-3-methylmalate hydro-lyase (2-methylmaleate-forming)
Indoxyl => Acetylindoxyl
  R03911, rxn02757; KEGG R03911; not balanced as written (MI:C:-2/H:-1/O:-1|CI:1)
Factor F430 => Ni2+ + Precorrin 2
  R03951, rxn02777; KEGG R03951; not balanced as written (MI:H:5/N:2/O:-3|CI:1)
4-(2-Amino-3-hydroxyphenyl)-2,4-dioxobutanoate => H2O + Xanthurenate
  R03954, rxn02780; KEGG R03954; MetaCyc RXN-10722; Rhea 65892, 65893, 65894, 65895
H2O + Parapyruvate => CO2 + 2 H+ + D-Citramalate
  R03995, rxn02806; dG'0 -28.6 +/- 1.3 kcal/mol (Group contribution); KEGG R03995; not balanced as written (CI:-2)
FADH2 + 3-Ketosphingosine => FAD + 3-Dehydrosphinganine
  R04092, rxn02863; KEGG R04092
2-Oxo-6-aminocaproate => H2O + H+ + delta1-Piperideine-2-carboxylate
  R04175, rxn02916; KEGG R04175; MetaCyc RXN-8172; BiGG AOXHEXCYCL; Rhea 31067, 31068, 31069, 31070; also called 6-Amino-2-oxohexanoate cyclation
2-Methylaminoethylphosphonate => Ciliatine
  R04250, rxn02964; KEGG R04250; not balanced as written (MI:C:1/H:2)
Phosphonoacetaldehyde => Fosfonet
  R04251, rxn02965; KEGG R04251; not balanced as written (MI:H:-1/O:1|CI:-1)
2-Aminoethylphosphocholate => Ciliatine
  R04252, rxn02966; KEGG R04252; not balanced as written (MI:C:24/H:37/O:4|CI:-1)
2-Oxoglutarate + L-threo-3-Methylaspartate <=> L-Glutamate + Methyloxaloacetate
  R04269, rxn02976; KEGG R04269; MetaCyc RXN-7751
2-Amino-3-carboxymuconate semialdehyde => H2O + H+ + Quinolinate
  R04293, rxn02989; KEGG R04293; MetaCyc RXN-5721; BiGG QUILSYN; Rhea 25147, 25148, 25149, 25150; also called Quinolinate Synthase (Eukaryotic)
NADPH + O2 + H+ + (Z)-4-Hydroxyphenylacetaldehyde-oxime => 2 H2O + NADP + 4-Hydroxymandelonitrile
  R04306, rxn02998; KEGG R04306; MetaCyc RXN-12240
H2O + H+ + 3-Hydroxy-L-1-pyrroline-5-carboxylate <=> L-4-Hydroxyglutamatesemialdehyde
  R04443, rxn03070; KEGG R04443; MetaCyc RXN-14471; BiGG PHCHGS, PHCHGSm; also called L-1-Pyrroline-3-hydroxy-5-carboxylate spontaneous conversion to L-4-Hydroxyglutamate semialdehyde; L-1-Pyrroline-3-hydroxy-5-carboxylatespontaneousconversiontoL-4-Hydroxyglutamatesemialdehyde
2-Oxo-4-hydroxy-5-aminovalerate => H2O + H+ + 1-Pyrroline-4-hydroxy-2-carboxylate
  R04446, rxn03073; KEGG R04446
1-Pyrroline-4-hydroxy-2-carboxylate => H2O + Pyrrole-2-carboxylate
  R04447, rxn03074; KEGG R04447
Chinone + 6-7-Dimethyl-8--1-D-ribityllumazine => Quinol + 7-Hydroxy-6-methyl-8-ribityl lumazine
  R04458, rxn03081; KEGG R04458; not balanced as written (MI:C:-1/O:1)
H2O + 1-(5-Phosphoribosyl)imidazole-4-acetate <=> Phosphate + (1-Ribosylimidazole)-4-acetate
  R04479, rxn03090; dG'0 -3.2 +/- 0.3 kcal/mol (eQuilibrator); KEGG R04479; not balanced as written (MI:-:-2)
5-Formyl-3-hydroxy-2-methylpyridine-4-carboxylate => 3-Hydroxy-2-methylpyridine-4,5-dicarboxylate
  R04524, rxn03118; KEGG R04524; not balanced as written (MI:H:1/O:-1|CI:1)
CoA + 3alpha,7alpha-Dihydroxy-5beta-cholestanoyl-CoA => Propionyl-CoA + Chenodeoxycholoyl-CoA
  R04546, rxn03128; KEGG R04546; not balanced as written (MI:H:2/O:-1)
H2O + 5-Pyridoxolactone => H+ + 5-Pyridoxate
  R04593, rxn03149; KEGG R04593; MetaCyc RXN-23318
20-OH-LTB4 => 20-COOH-LTB4
  R04616, rxn03163; KEGG R04616; not balanced as written (MI:H:-3/O:1|CI:-1)
2 Phosphate + Molybdopterin => 2 H2O + 7,8-Dihydroneopterin 3'-triphosphate
  rxn03172, rxn03172; KEGG R04637; not balanced as written (MI:C:1/H:-3/O:-1/S:2|CI:-3)
NADPH + 24,25-Dihydrolanosterol <=> NADP + 4alpha-Methylcholesta-8-en-3beta-ol
  R04670, rxn03191; KEGG R04670; not balanced as written (MI:C:-2/H:-5|CI:1)
6-Hydroxyprotopine => 2 H2O + Dihydrosanguinarine
  R04701, rxn03216; KEGG R04701; MetaCyc RXN-8181
S-Adenosyl-L-methionine + Desmosterol <=> S-Adenosyl-homocysteine + 5 H+ + 5,7,22,24(28)-Ergostatetraenol
  R04763, rxn03259; KEGG R04763; not balanced as written (CI:4)
Selenomethionine <=> Selenomethionine se-oxide
  R04775, rxn03266; KEGG R04775; not balanced as written (MI:O:1)
Chlorophyllide + Phytyl diphosphate <=> PPi + Mg + Bacterio-pheophytins
  R04795, rxn03280; KEGG R04795; not balanced as written (MI:C:1/H:7/O:1|CI:3)
5beta-Cholestane-3alpha,7alpha,12alpha,26-tetrol => 5beta-Cyprinolsulfate
  R04808, rxn03285; KEGG R04808; not balanced as written (MI:H:-1/O:4/S:1|CI:-1)
H+ + Imidazole pyruvate => CO2 + Imidazole acetaldehyde
  R04874, rxn03328; KEGG R04874
H2O + Hydantoin-propionate <=> H+ + N-Carbamyl-L-glutamate
  R04875, rxn03329; KEGG R04875
(CH3)3N + Thiourocanic acid => Ergothioneine
  R04877, rxn03331; KEGG R04877
Phenylpropanoate => Melilotate
  R04899, rxn03350; KEGG R04899; not balanced as written (MI:O:-1)
4-(2-Amino-5-hydroxyphenyl)-2,4-dioxobutanoate => H2O + 6-Hydroxykynurenate
  R04914, rxn03363; KEGG R04914
CO2 + 5-(2'-Formylethyl)-4,6-dihydroxypicolinate <=> 2 H+ + 5-(3'-Carboxy-3'-oxopropyl)-4,6-dihydroxypicolinate
  R04918, rxn03367; KEGG R04918; MetaCyc RXN-22057
2-Methylaminoethylphosphonate <=> 2-Dimethylaminoethylphosphonate
  R04925, rxn03370; KEGG R04925; not balanced as written (MI:C:1/H:2)
2 Selenocysteine <=> 2 H+ + Selenocystine
  R04932, rxn03375; KEGG R04932; not balanced as written (CI:2)
Se-Propenylselenocysteine se-oxide => Selenocysteine
  R04934, rxn03377; KEGG R04934; not balanced as written (MI:C:3/H:4/O:1)
2 Selenohomocysteine <=> 2 H+ + Selenohomocystine
  R04943, rxn03381; KEGG R04943; not balanced as written (CI:2)
6 NH3 + 1-Aminopropan-2-ol + Cobyrinate <=> 7 H2O + 2 H+ + Cobinamide
  R04975, rxn03385; KEGG R04975; not balanced as written (MI:-:1|CI:-2)
H2O + Rattex => H+ + 2-Coumarinate
  R04999, rxn03403; KEGG R04999; MetaCyc RXN-8037
2-Hydroxyphenylacetate => 2,6-Dihydroxyphenylacetate
  R05001, rxn03404; KEGG R05001; not balanced as written (MI:O:1)
Bathorhodopsin <=> Lumirhodopsin
  R05041, rxn03415; KEGG R05041
Retinene 2 <=> 11-cis-Dehydroretinal
  R05043, rxn03416; dG'0 0.0 +/- 0.0 kcal/mol (eQuilibrator); KEGG R05043
Retinene 2 <=> Porphyropsin
  R05044, rxn03417; KEGG R05044; not balanced as written (MI:O:-1/R:1)
11-cis-Dehydroretinal <=> Porphyropsin
  R05045, rxn03418; KEGG R05045; not balanced as written (MI:O:-1/R:1)
PGA2 => PGC2
  R05056, rxn03428; KEGG R05056; MetaCyc RXN-22182; Rhea 50540, 50541, 50542, 50543
PGC2 => PGB2
  R05057, rxn03429; KEGG R05057; MetaCyc RXN-22184; Rhea 50544, 50545, 50546, 50547
PGJ2 => delta-12-PGJ2
  R05058, rxn03430; dG'0 -13.3 +/- 0.6 kcal/mol (eQuilibrator); KEGG R05058; MetaCyc RXN-23406; Rhea 53548, 53549, 53550, 53551
H2O + 4-Hydroxy-4-methylglutamate => NH3 + 2 H+ + Parapyruvate
  R05077, rxn03441; dG'0 -5.5 +/- 0.6 kcal/mol (eQuilibrator); KEGG R05077; not balanced as written (CI:-2)
H2O + 4-Methyl-L-glutamate => NH3 + 4 H+ + 4-Methylene-2-oxoglutarate
  R05079, rxn03443; KEGG R05079; not balanced as written (CI:-4)
H+ + Dimethylallyltryptophan => H2O + Elymoclavine
  rxn03448, rxn03448; KEGG R05088
Iridodial => Iridotrial
  R05089, rxn03449; KEGG R05089; not balanced as written (MI:H:-2/O:1)
Iridotrial => Deoxyloganin
  R05090, rxn03450; KEGG R05090; not balanced as written (MI:C:7/H:12/O:6)
CoA + CO2 + 3-Ketosphingosine <=> L-Serine + H+ + (2E)-Hexadecenoyl-CoA
  rxn03457, rxn03457; KEGG R05103
PQQH2 + 3-Butyn-1-al <=> Pyrroloquinoline-quinone + 3-Butyn-1-ol
  R05121, rxn03470; KEGG R05121; Rhea 31263, 31264, 31265, 31266
2 S-Adenosyl-L-methionine + 2,5-Diamino-6-(5'-triphosphoryl-3',4'-trihydroxy-2'-oxopentyl)- amino-4-oxopyrimidine => H2O + 2 S-Adenosyl-homocysteine + 2 H+ + 6-(3'-Triphosphoryl-1'-methylglyceryl)-7-methyl-7,8-dihydrobiopterin
  R05122, rxn03471; KEGG R05122
Codeinone <=> Neopinone
  R05125, rxn03474; KEGG R05125; MetaCyc RXN-8150
H+ + Niacin + Piperideine => CO2 + Anabasine
  R05128, rxn03477; KEGG R05128
H2O + Acetoacetyl-CoA + Piperideine => CoA + CO2 + Pelletierine
  R05129, rxn03478; KEGG R05129
Piperideine + Pelletierine <=> Anapheline
  R05130, rxn03479; KEGG R05130
N-Methylpelletierine => Pelletierine
  R05131, rxn03480; KEGG R05131; not balanced as written (MI:C:1/H:2)
O2 + 6-Chlorohydroxyquinol => 2 H+ + 2-Chloromaleylacetate
  6-Chlorobenzene-1,2,4-triol:oxygen 7S,8S-oxidoreductase, rxn03493; KEGG R05153; MetaCyc RXN-10075
NADPH + O2 + H+ + Resorcin => H2O + NADP + Pyrogallol
  R05250, rxn03564; KEGG R05250
H2O + DDOH => 5 H+ + DDA
  R05251, rxn03565; KEGG R05251, R05481; not balanced as written (CI:4)
H+ + DDE <=> Cl- + DDMU
  R05268, rxn03580; KEGG R05268, R05497; not balanced as written (CI:-2)
O2 + 2-Oxoglutarate + O-Carbamoyl-deacetylcephalosporin C => CO2 + Succinate + 7a-Hydroxy-o-carbamoyl-deacetylcephalosporin C
  R05302, rxn03614; KEGG R05302
S-Adenosyl-L-methionine + 7a-Hydroxy-o-carbamoyl-deacetylcephalosporin C <=> S-Adenosyl-homocysteine + H+ + Cephamycin C
  R05303, rxn03615; KEGG R05303; MetaCyc RXN-8812
4-Methylaminobutanal => H2O + 1-Methylpyrrolinium
  R05335, rxn03640; KEGG R05335; MetaCyc RXN-8246
4-Chloroacetophenone => CO2 + 4-Chlorobenzaldehyde
  R05344, rxn03647; KEGG R05344; not balanced as written (MI:H:-2/O:2)
beta-Carotene => Echinenone
  R05345, rxn03648; KEGG R05345; not balanced as written (MI:H:-2/O:1)
H2O + 2,6-Dichlorohydroquinone <=> H+ + Cl- + 6-Chlorohydroxyquinol
  R05445, rxn03745; KEGG R05445; MetaCyc DICHCYCLO-RXN
H2O + Spirodilactone => 2 H+ + Succinylbenzoate
  R05454, rxn03754; KEGG R05454
CoA + Spirodilactone => H+ + Succinylbenzoyl-CoA
  R05455, rxn03755; KEGG R05455
CoA + 2-Oxosuccinamate => CO2 + H+ + Malonamoyl-CoA
  rxn03757, rxn03757; KEGG R05457; not balanced as written (CI:2)
NADPH + H+ + 12-Dehydrotetracycline <=> NADP + Tetracycline
  R05459, rxn03758; KEGG R05459
Oxytetracycline => H2O + 12-Dehydrotetracycline
  rxn03759, rxn03759; KEGG R05461
Clavaminate => Clavulanate-9-aldehyde
  R05470, rxn03767; KEGG R05470; Rhea 42428, 42429, 42430, 42431; not balanced as written (MI:H:-4/N:-1/O:1|CI:-1)
4-Chlorobenzoate => 6-Oxo-2-hydroxy-7-(4'-chlorophenyl)-3,8,8,8-tetrachloroocta-2E,4E- dienoate
  R05472, rxn03769; KEGG R05472; not balanced as written (MI:C:-7/Cl:-4/H:-4/O:-2)
DDM => 4-Chlorophenylacetate
  R05473, rxn03770; KEGG R05473; not balanced as written (MI:C:-5/Cl:-1/H:-4/O:2|CI:-1)
2-(4'-Chlorophenyl)-3,3-dichloropropenoate => 4-Chlorophenylacetate
  R05474, rxn03771; KEGG R05474; not balanced as written (MI:C:-1/Cl:-2/H:2)
O2 + DDE => 1,1-Dichloro-2-(dihydroxy-4'-chlorophenyl)-2-(4'- chlorophenyl)ethylene
  R05475, rxn03772; KEGG R05475
H+ + DDT <=> Cl- + DDD
  R05476, rxn03773; KEGG R05476; not balanced as written (CI:-2)
H2O + DDMS <=> H+ + Cl- + DDOH
  R05477, rxn03774; KEGG R05477
DDOH <=> H2O + DDNU
  R05478, rxn03775; dG'0 -0.1 +/- 0.4 kcal/mol (eQuilibrator); KEGG R05478
DBP => DDA
  R05479, rxn03776; KEGG R05479; not balanced as written (MI:C:-1/H:-1/O:-1|CI:1)
4-Chloroacetophenone => 2-(4'-Chlorophenyl)-3,3-dichloropropenoate
  R05480, rxn03777; KEGG R05480; not balanced as written (MI:C:-1/Cl:-2/H:3/O:-1|CI:1)
H+ + Cl- + Trichlorobenzene A <=> 1,3,4,6-Tetrachloro-1,4-cyclohexadiene
  R05483, rxn03779; KEGG R05483; MetaCyc LINABSPON-RXN; Rhea 56616, 56617, 56618, 56619
2,4,5-Trichloro-2,5-cyclohexadiene-1-ol <=> H+ + Cl- + 2,5-DCP
  R05484, rxn03780; KEGG R05484; MetaCyc LINBBSPON-RXN
H2O + Aminoparathion => H+ + p-Aminophenol + DETP
  R05485, rxn03781; KEGG R05485; MetaCyc AMINOPARATHION-PHOSPHATASE-RXN; also called Aminoparathion hydrolase; Paraoxonase; aminoparathion phosphatase
H2O + DETP => H+ + H2S + Diethylphosphoric acid
  R05486, rxn03782; KEGG R05486; MetaCyc PHOSPHO-DETHIO-RXN
NADH + H+ + Streptomycin 6-phosphate <=> NAD + Dihydrostreptomycin 6-phosphate
  R05515, rxn03804; dG'0 -6.9 +/- 0.3 kcal/mol (eQuilibrator); KEGG R05515
dTDP-rhamnose <=> dTDP-L-dihydrostreptose
  R05516, rxn03805; dG'0 0.4 +/- 0.1 kcal/mol (eQuilibrator); KEGG R05516; MetaCyc RXN-9467
O2 + Abomacetin => H2O + Erythromycin E
  R05519, rxn03808; KEGG R05519
beta-BHC <=> 2 Cl- + 3,4,5,6-Tetrachlorocyclohexene
  R05533, rxn03822; KEGG R05533; not balanced as written (CI:-2)
3,4,5,6-Tetrachlorocyclohexene <=> 2 Cl- + 5,6-Dichloro-1,3-cyclohexadiene
  R05534, rxn03823; KEGG R05534; not balanced as written (CI:-2)
H+ + Cl- + Chlorobenzene => 5,6-Dichloro-1,3-cyclohexadiene
  R05535, rxn03824; KEGG R05535
2 Cl- + Benzene => 5,6-Dichloro-1,3-cyclohexadiene
  R05536, rxn03825; KEGG R05536; not balanced as written (CI:-2)
Pyruvate + H+ + 2-Formyl-1-indanone => H2O + 2-Hydroxy-4-(1-oxo-1,3-dihydro-2H-inden-2-ylidene)-but-2-enoic acid
  R05538, rxn03827; KEGG R05538
O2 + 2 H+ + 2 2-Formyl-1-indanone => 2 CO2 + 2 Indanone
  R05540, rxn03829; KEGG R05540
O2 + Fluorene => 3,4-Dihydroxyfluorene
  R05541, rxn03830; KEGG R05541
O2 + Fluorene => 1,2-Dihydroxyfluorene
  R05542, rxn03831; KEGG R05542
3,4-Dihydroxy-3,4-dihydro-9-fluorenone => H2O + 4-Hydroxy-9-fluorenone
  R05543, rxn03832; KEGG R05543
H2O + 2-Hydroxy-4-(2-oxo-1,3-dihydro-2H-inden-1-ylidene)but-2-enoic acid => Pyruvate + H+ + 1-Formyl-2-indanone
  R05544, rxn03833; KEGG R05544
2 H2O + H+ + 2-Amino-5-oxo-cyclohex-1-enecarboxy-CoA <=> CoA + CO2 + NH3 + 1,4-Cyclohexanedione
  R05546, rxn03835; KEGG R05546
L-Arginine + N1-Amidinostreptamine 6-phosphate <=> Ornithine + H+ + Streptidine 6-phosphate
  R05547, rxn03836; KEGG R05547; MetaCyc RXN-11099; also called N1-amidinostreptamine 6-phosphate aminotransferase
NH3 + Chorismate <=> H2O + ADC
  R05552, rxn03840; dG'0 -1.1 +/- 0.0 kcal/mol (openTECR); KEGG R05552; BiGG PABB; Rhea 55684, 55685, 55686, 55687
NH3 + 2-Chloro-4-hydroxy-6-amino-1,3,5-triazine => H2O + Deisopropyldeethylatrazine
  R05569, rxn03855; KEGG R05569
Cyclohexa-1,5-dienecarbonyl-CoA <=> Cyclohex-2,5-diene-1-carboxyl-CoA
  R05609, rxn03888; KEGG R05609
Cyclohexa-1,5-dienecarbonyl-CoA => Cyclohex-1,4-diene-1-carboxyl-CoA
  R05610, rxn03889; dG'0 -2.4 +/- 0.6 kcal/mol (eQuilibrator); KEGG R05610
Phenanthrene-1,2-oxide => 1-Phenanthrol
  R05656, rxn03928; KEGG R05656
Toluol => p-Cresol
  R05666, rxn03937; KEGG R05666; not balanced as written (MI:O:1)
L-Tyrosine + 3'-Amino-3'-deoxy-AMP <=> H2O + N6,N6,O-Trimethylpuromycin-5'-phosphate
  rxn03941, rxn03941; KEGG R05671
N-Acetyl-O-demethylpuromycin => N-Acetyl-O-demethylpuromycin-5'-phosphate
  R05675, rxn03945; KEGG R05675; not balanced as written (MI:H:1/O:-3/P:-1|CI:2)
H2O + N-Acetylpuromycin <=> Acetate + Puromycin
  R05677, rxn03947; dG'0 -3.3 +/- 0.6 kcal/mol (eQuilibrator); KEGG R05677; MetaCyc RXN-9453
4,21-Dehydrocorynantheine aldehyde <=> 4,21-Dehydrogeissoschizine
  R05824, rxn04057; dG'0 -14.0 +/- 0.7 kcal/mol (eQuilibrator); KEGG R05824
16-Epivellosimine <=> Vellosimine
  R05826, rxn04059; KEGG R05826; MetaCyc RXN-8225
Geissoschizine <=> 2 H+ + Polyneuridine aldehyde
  R05829, rxn04062; KEGG R05829; MetaCyc RXN-8224; not balanced as written (CI:2)
Deoxycholate => 2 H+ + 3alpha,12alpha-Dihydroxy-5beta-chol-6-enoate
  R05836, rxn04069; KEGG R05836; not balanced as written (CI:-2)
Dialdehyde => Strictosidine aglycone
  R05844, rxn04076; KEGG R05844
Dialdehyde => H2O + 4,21-Dehydrocorynantheine aldehyde
  R05845, rxn04077; KEGG R05845
4,21-Dehydrogeissoschizine => H+ + Cathenamine
  R05846, rxn04078; KEGG R05846; MetaCyc RXN-19979
NADPH + 2 H+ + Cathenamine <=> NADP + Ajmalicine
  R05847, rxn04079; KEGG R05847
NADPH + 2 H+ + Cathenamine <=> NADP + Tetrahydroalstonine
  R05848, rxn04080; KEGG R05848
Ajmalicine => 5 H+ + Serpentine
  R05849, rxn04081; KEGG R05849; not balanced as written (CI:4)
3 H+ + 4,21-Dehydrogeissoschizine <=> Stemmadenine
  R05852, rxn04083; KEGG R05852; not balanced as written (CI:-4)
H+ + Stemmadenine <=> H2O + Tabersonine
  rxn04084, rxn04084; KEGG R05853
Stemmadenine <=> H2O + Catharanthine
  rxn04085, rxn04085; KEGG R05854
H2O + 16-Methoxytabersonine <=> 16-Methoxy-2,3-dihydro-3-hydroxytabersonine
  R05856, rxn04087; KEGG R05856; MetaCyc RXN-8200; Rhea 42372, 42373, 42374, 42375
H+ + Vindoline + Catharanthine <=> 3',4'-Anhydrovinblastine
  R05858, rxn04089; KEGG R05858
Vinblastine => H2O + 3',4'-Anhydrovinblastine
  rxn04090, rxn04090; KEGG R05859
Vinblastine => Vincristine
  R05860, rxn04091; KEGG R05860; not balanced as written (MI:H:-2/O:1)
NADPH + O2 + H+ + Tabersonine => H2O + NADP + Lochnericine
  R05866, rxn04097; KEGG R05866
Lochnericine => Horhammericine
  R05867, rxn04098; KEGG R05867; not balanced as written (MI:O:1)
H2O + Tabersonine <=> Minovincinine
  rxn04100, rxn04100; KEGG R05869
Acetyl-CoA + Minovincinine <=> CoA + Echitovenine
  R05870, rxn04101; KEGG R05870
19-Hydroxytabersonine <=> Horhammericine
  R05871, rxn04102; KEGG R05871; not balanced as written (MI:O:1)
Tabersonine => 19-Hydroxytabersonine
  R05872, rxn04103; KEGG R05872; not balanced as written (MI:O:1)
4,21-Dehydrogeissoschizine <=> 19-epi-Cathenamine
  R05873, rxn04104; KEGG R05873
NADPH + H+ + 19-epi-Cathenamine <=> NADP + 19-epi-Ajmalicine
  R05874, rxn04105; KEGG R05874
S-Adenosyl-L-methionine + Norajmaline <=> S-Adenosyl-homocysteine + Ajmaline
  R05881, rxn04111; KEGG R05881
Tabersonine => Lochnerinine
  R05886, rxn04115; KEGG R05886; not balanced as written (MI:C:1/H:2/O:2)
Demethylalangiside => Deacetylipecoside
  R05887, rxn04116; KEGG R05887; not balanced as written (MI:C:-1/H:-5/O:-1|CI:-1)
Demethylalangiside <=> Alangiside
  R05888, rxn04117; KEGG R05888; not balanced as written (MI:C:1/H:2)
Demethylisoalangiside => Deacetylisoipecoside
  R05889, rxn04118; KEGG R05889; not balanced as written (MI:C:-1/H:-5/O:-1|CI:-1)
Demethylisoalangiside <=> Isoalangiside
  R05890, rxn04119; KEGG R05890; not balanced as written (MI:C:1/H:2)
Protoemetine => Deacetylisoipecoside
  R05891, rxn04120; KEGG R05891; not balanced as written (MI:C:-6/H:-6/O:-8)
Emetine => Protoemetine
  R05892, rxn04121; KEGG R05892; not balanced as written (MI:C:10/H:14/N:1/O:1|CI:1)
Cephaeline => Protoemetine
  R05893, rxn04122; KEGG R05893; not balanced as written (MI:C:9/H:12/N:1/O:1|CI:1)
Tubulosine => Protoemetine
  R05894, rxn04123; KEGG R05894; not balanced as written (MI:C:10/H:11/N:2|CI:1)
Tryptamine + Protoemetine => H2O + Deoxytubulosine
  rxn04124, rxn04124; KEGG R05895
Deoxytubulosine => Alangimarckine
  R05896, rxn04125; KEGG R05896; not balanced as written (MI:O:1)
H2O + Protoemetine <=> Ankorine
  rxn04126, rxn04126; dG'0 1.4 +/- 0.5 kcal/mol (eQuilibrator); KEGG R05897
Loganate => H2O + 10-Deoxygeniposidic acid
  rxn04127, rxn04127; dG'0 -14.5 +/- 0.7 kcal/mol (eQuilibrator); KEGG R05898
10-Deoxygeniposidic acid => Geniposidic acid
  R05899, rxn04128; KEGG R05899; not balanced as written (MI:O:1)
Geniposidic acid <=> Asperuloside
  R05900, rxn04129; KEGG R05900; not balanced as written (MI:C:2/H:1/O:1|CI:1)
H2O + 5-Hydroxyisourate => CO2 + (R)-Allantoin
  R06063, rxn04132; KEGG R06063
H2O + 5-Hydroxyisourate => CO2 + Allantoin
  R06064, rxn04133; KEGG R06064
Lumirhodopsin <=> Metarhodopsin
  R06194, rxn04144; KEGG R06194
ent-Kaurene => Aconitine
  R06195, rxn04145; KEGG R06195; not balanced as written (MI:C:14/H:16/N:1/O:11|CI:1)
ent-Kaurene <=> Veatchine
  R06196, rxn04146; KEGG R06196; not balanced as written (MI:C:2/H:2/N:1/O:2|CI:1)
O2 + 2 Urobilinogen => 2 H2O + 2 I-Urobilin
  R06254, rxn04148; KEGG R06254
O2 + 2 L-Urobilinogen => 2 H2O + 2 L-Urobilin
  R06255, rxn04149; KEGG R06255
2 H+ + D-Urobilinogen <=> Urobilinogen
  R06256, rxn04150; dG'0 -2.7 +/- 0.6 kcal/mol (eQuilibrator); KEGG R06256; not balanced as written (CI:-2)
L-Urobilinogen => 4 H+ + Urobilinogen
  R06257, rxn04151; KEGG R06257; not balanced as written (CI:-4)
2 H+ + Divinylprotochlorophyllide <=> Protochlorophyllide
  R06271, rxn04158; KEGG R06271; not balanced as written (CI:-2)
Divinylchlorophyll a => Divinyl chlorophyllide a
  R06287, rxn04163; KEGG R06287; not balanced as written (MI:C:20/H:39|CI:1)
3 H+ + Divinylchlorophyll a <=> Chlorophyll a
  R06288, rxn04164; KEGG R06288; not balanced as written (CI:-2)
Copalyl diphosphate => PPi + Pimaradiene
  Copalyl-diphosphate diphosphate-lyase (cyclizing), rxn04173; KEGG R06299
Aphidicol-16-ene => syn-Copalyl diphosphate
  R06314, rxn04187; KEGG R06314; not balanced as written (MI:H:-1/O:-7/P:-2|CI:3)
Aphidicol-15-ene => syn-Copalyl diphosphate
  R06315, rxn04188; KEGG R06315; not balanced as written (MI:H:-1/O:-7/P:-2|CI:3)
Aphidicolan-16beta-ol => Aphidicolin
  R06316, rxn04189; KEGG R06316; not balanced as written (MI:O:3)
Aphidicol-16-ene => Aphidicolin
  R06317, rxn04190; KEGG R06317; not balanced as written (MI:H:2/O:4)
Taxa-4(20),11(12)-dien-5alpha,13alpha-diol => 10-Deacetyl-2-debenzoylbaccatin III
  R06318, rxn04191; KEGG R06318; MetaCyc RXN-8870; not balanced as written (MI:C:2/O:7)
5alpha-Acetoxytaxa-4(20),11(12)-dien-10beta-ol => 10-Deacetyl-2-debenzoylbaccatin III
  R06319, rxn04192; KEGG R06319; MetaCyc RXN-8863, RXN-8865; Rhea 42496, 42497, 42498, 42499; not balanced as written (MI:H:-2/O:6)
Paclitaxel => Baccatin III
  R06320, rxn04193; KEGG R06320; not balanced as written (MI:C:16/H:13/N:1/O:3)
Cembrene => Geranylgeranyl diphosphate
  R06321, rxn04194; KEGG R06321; not balanced as written (MI:H:-1/O:-7/P:-2|CI:3)
Gibberellin A14 => Gibberellin A37 open lactone
  R06324, rxn04197; KEGG R06324; not balanced as written (MI:O:1)
Gibberellin A37 open lactone <=> 2 H+ + Gibberellin A36
  R06325, rxn04198; KEGG R06325; not balanced as written (CI:2)
Gibberellin A36 => CO2 + Gibberellin A4
  R06327, rxn04200; KEGG R06327; not balanced as written (MI:H:-1/O:1|CI:1)
Gibberellin A12 aldehyde <=> Gibberellin A53 aldehyde
  R06328, rxn04201; KEGG R06328; not balanced as written (MI:O:1)
Gibberellin A12 <=> Gibberellin A53
  R06329, rxn04202; KEGG R06329; not balanced as written (MI:O:1)
Gibberellin A15 open lactone <=> Gibberellin A44 diacid
  R06330, rxn04203; KEGG R06330; not balanced as written (MI:O:1)
Gibberellin A24 <=> Gibberellin 19
  R06331, rxn04204; KEGG R06331; not balanced as written (MI:O:1)
Gibberellin A9 <=> Gibberellin 20
  R06332, rxn04205; KEGG R06332; not balanced as written (MI:O:1)
Gibberellin A12 => Gibberellin A14
  R06333, rxn04206; KEGG R06333; not balanced as written (MI:O:1)
Gibberellin A15 open lactone => Gibberellin A37 open lactone
  R06334, rxn04207; KEGG R06334; not balanced as written (MI:O:1)
Gibberellin A14 aldehyde => Gibberellin A14
  R06339, rxn04212; KEGG R06339; not balanced as written (MI:H:-1/O:1|CI:-1)
Gibberellin A53 aldehyde => Gibberellin A53
  R06340, rxn04213; KEGG R06340; not balanced as written (MI:H:-1/O:1|CI:-1)
Gibberellin A12 aldehyde => Gibberellin A14 aldehyde
  R06341, rxn04214; KEGG R06341; not balanced as written (MI:O:1)
Gibberellin A5 => Gibberellin A6
  R06348, rxn04221; KEGG R06348; not balanced as written (MI:O:1)
Levopimarinal => L-Pimaric acid
  R06358, rxn04231; KEGG R06358; not balanced as written (MI:H:-1/O:1|CI:-1)
Neoabietal => Neoabietic acid
  R06359, rxn04232; KEGG R06359; not balanced as written (MI:H:-1/O:1|CI:-1)
O-1,4-alpha-L-Dihydrostreptosyl-streptidine 6-phosphate + NDP-N-methyl-L-glucosamine <=> NDP + Dihydrostreptomycin 6-phosphate
  R06365, rxn04233; KEGG R06365
(4R,6R)-cis-Carveol => 2 H+ + Carvol
  R06374, rxn04240; dG'0 -11.3 +/- 0.6 kcal/mol (eQuilibrator); KEGG R06374; not balanced as written (CI:2)
(4S,6S)-cis-Carveol => 2 H+ + Carvol
  R06375, rxn04241; dG'0 -11.3 +/- 0.6 kcal/mol (eQuilibrator); KEGG R06375; not balanced as written (CI:2)
(1R,4R)-Dihydrocarvone <=> (1S,4R)-Iso-dihydrocarvone
  R06380, rxn04246; dG'0 0.0 +/- 0.0 kcal/mol (eQuilibrator); KEGG R06380; MetaCyc RXN-9427
(1R,4S)-Iso-dihydrocarvone <=> (1S,4S)-Dihydrocarvone
  R06381, rxn04247; dG'0 0.0 +/- 0.0 kcal/mol (eQuilibrator); KEGG R06381; MetaCyc RXN-9428
(3R)-6-Hydroxy-3-isopropenyl-heptanoate => 2 H+ + (3R)-3-Isopropenyl-6-oxoheptanoate
  R06394, rxn04260; dG'0 -7.1 +/- 0.5 kcal/mol (eQuilibrator); KEGG R06394; not balanced as written (CI:2)
(3S)-6-Hydroxy-3-isopropenyl-heptanoate => 2 H+ + (3S)-3-Isopropenyl-6-oxoheptanoate
  R06395, rxn04261; dG'0 -7.1 +/- 0.5 kcal/mol (eQuilibrator); KEGG R06395; not balanced as written (CI:2)